Acetyldigitoxin Predicted Metabolism Pathway new (PW175960)

Organism: Homo sapiens
Category: Metabolic

Summary:
Metabolites of Acetyldigitoxin are predicted with biotransformer.

Proteins:
Cytochrome P450 3A4 (CYP3A4, P08684)

Compounds and other labels in the diagram:
Acetyldigitoxin; Liver

References:
PMID 35536252